CCDC60
Organism: Homo sapiens
Identifier: Q8IWA6
Protein name: Coiled-coil domain-containing protein 60

Regulation collected from pathway and interaction resources:
1. Binding partners, no direction known: APP [HINT, InnateDB; PMID 21244100, 21832049]

Intercellular roles and location: intracellular